# References for The Polystyrene-Malic Acid Copolymer Particle (PMACP) Family (TC 8.D.3)

Autzen, H.E., D. Julius, and Y. Cheng. (2019). Membrane mimetic systems in CryoEM: keeping membrane proteins in their native environment. Curr. Opin. Struct. Biol. 58: 259-268.
Bada Juarez, J.F., A.J. Harper, P.J. Judge, S.R. Tonge, and A. Watts. (2019). From polymer chemistry to structural biology: The development of SMA and related amphipathic polymers for membrane protein extraction and solubilisation. Chem Phys Lipids 221: 167-175.
Overduin, M., C. Trieber, R.S. Prosser, L.P. Picard, and J.G. Sheff. (2021). Structures and Dynamics of Native-State Transmembrane Protein Targets and Bound Lipids. Membranes (Basel) 11:.